# TNFRSF8
Organism: Homo sapiens
Protein name: Tumor necrosis factor receptor superfamily member 8

Receptors in cell-cell communication lists:
1. TNFSF8 (Tumor necrosis factor ligand superfamily member 8): listed by Baccin 2019 (via LIANA), HPMR (via LIANA), OmniPath ligrecextra; most lists have ligand and receptor the other way round; PMID 10768840, 8391931, 11754357
2. DLL1 (Delta-like protein 1): listed by Cellinker (via LIANA)
3. DSCAM (Cell adhesion molecule DSCAM): listed by Cellinker (via LIANA)